Pathway figure: Transcriptomes Reveal Genetic Signatures Underlying Physiological Variations Imposed by Different Fermentation Conditions in Lactobacillus plantarum
Paper: Transcriptomes Reveal Genetic Signatures Underlying Physiological Variations Imposed by Different Fermentation Conditions in Lactobacillus plantarum . Peter A. Bron, et al. PLoS One. 2012;7(7):e38720. PMC3389018, F4

Caption: Arrows indicate reaction and their up- or downregulation (p<0.05 in green and red, respectively) in the increased citrate uptake and succinate production conditions. Marked with boxes next to the reaction names is the average importance per gene involved in the reaction for the two classifications (citrate and succinate). Bar heights correspond to importance levels.
